Reaction: N(4)-(alpha-D-Man-(1->3)-[alpha-D-Man-(1->2)-alpha-D-Man-(1->3)-[alpha-D-Man-(1->2)-alpha-D-Man-(1->6)]-alpha-D-Man-(1->6)]-beta-D-Man-(1->4)-beta-D-GlcNAc-(1->4)-beta-D-GlcNAc)-L-Asn residue + beta-D-mannose = Man8(GlcNAc)2-[protein] (isomer 8A1,2,3B1,2) + H2O
Mass and charge balanced.
Compounds:
- N(4)-(alpha-D-Man-(1->3)-[alpha-D-Man-(1->2)-alpha-D-Man-(1->3)-[alpha-D-Man-(1->2)-alpha-D-Man-(1->6)]-alpha-D-Man-(1->6)]-beta-D-Man-(1->4)-beta-D-GlcNAc-(1->4)-beta-D-GlcNAc)-L-Asn residue (MNXM62951; chebi:60640), C62H102N4O47*2, charge 0, SMILES [*]N[C@@H](CC(=O)N[C@@H]1O[C@H](CO)[C@@H](O[C@@H]2O[C@H](CO)[C@@H](O[C@@H]3O[C@H](CO[C@H]4O[C@H](CO[C@H]5O[C@H](CO)[C@@H](O)[C@H](O)[C@@H]5O[C@H]5O[C@H](CO)[C@@H](O)[C@H](O)[C@@H]5O)[C@@H](O)[C@H](O[C@H]5O[C@H](CO)[C@@H](O)[C@H](O)[C@@H]5O[C@H]5O[C@H](CO)[C@@H](O)[C@H](O)[C@@H]5O)[C@@H]4O)[C@@H](O)[C@H](O[C@H]4O[C@H](CO)[C@@H](O)[C@H](O)[C@@H]4O)[C@@H]3O)[C@H](O)[C@H]2NC(C)=O)[C@H](O)[C@H]1NC(C)=O)C([*])=O
- beta-D-mannose (MNXM731842; chebi:28563), C6H12O6, charge 0, SMILES OC[C@H]1O[C@@H](O)[C@@H](O)[C@@H](O)[C@@H]1O
- Man8(GlcNAc)2-[protein] (isomer 8A1,2,3B1,2) (MNXM743934; metacycM:Man8-GlcNAc2-protein-A123B12), C68H112N4O52*2, charge 0, SMILES [*]N[C@@H](CC(=O)N[C@@H]1O[C@H](CO)[C@@H](O[C@@H]2O[C@H](CO)[C@@H](O[C@@H]3O[C@H](CO[C@H]4O[C@H](CO[C@H]5O[C@H](CO)[C@@H](O)[C@H](O)[C@@H]5O[C@H]5O[C@H](CO)[C@@H](O)[C@H](O)[C@@H]5O)[C@@H](O)[C@H](O[C@H]5O[C@H](CO)[C@@H](O)[C@H](O)[C@@H]5O[C@H]5O[C@H](CO)[C@@H](O)[C@H](O)[C@@H]5O)[C@@H]4O)[C@@H](O)[C@H](O[C@H]4O[C@H](CO)[C@@H](O)[C@H](O)[C@@H]4O[C@H]4O[C@H](CO)[C@@H](O)[C@H](O)[C@@H]4O)[C@@H]3O)[C@H](O)[C@H]2NC(C)=O)[C@H](O)[C@H]1NC(C)=O)C([*])=O
- H2O (WATER; mnx:WATER), H2O, charge 0, SMILES [H]O[H]

The same reaction in each source database:
- MetaCyc: Man8(GlcNAc)2-[protein] (isomer 8A1,2,3B1,2) + H2O => Man7(GlcNAc)2-[protein] (isomer 7A1,2B1,2) + beta-D-mannopyranose
- ModelSEED: H2O + Man8-GlcNAc2-protein-A123B12 = beta-D-Mannose + Man7GlcNAc2-protein-A12B12

Names: mannosyl-oligosaccharide 1,2-alpha-mannosidase
EC numbers: 3.2.1.113 (mannosyl-oligosaccharide 1,2-alpha-mannosidase)
Source identifiers: MetaCyc RXN-18930, ModelSEED rxn43318
MetaNetX MNXR185081
